MNXR164390: reaction in the MetaNetX namespace

Reaction: cellulose (MNXM733743) + 2 a phosphatidylethanolamine (MNXM734020) = 2 a 1,2-diacyl-sn-glycerol (MNXM738562) + phosphoethanolamine cellulose (MNXM744110)
Mass and charge balanced.
EC numbers: 2.7.8

The same reaction in each source database:
- MetaCyc RXN-19630: 2 a phosphatidylethanolamine + cellulose <=> 2 a 1,2-diacyl-sn-glycerol + phosphoethanolamine cellulose
